L-cysteine biosynthesis in Staphylococcus aureus (strain COL)

Class: Amino-acid biosynthesis

Sub-pathway: L-cysteine from L-serine
Step 1 of 2: Serine acetyltransferase, gene cysE (SACOL0575), UniProt Q5HIE6, EC 2.3.1.30
  L-serine + acetyl-CoA = O-acetyl-L-serine + CoA [RHEA:24560]
  Location: Cytoplasm
Step 2 of 2: Cysteine synthase, gene cysK (SACOL0557), UniProt Q5HIG2, EC 2.5.1.47
  O-acetyl-L-serine + hydrogen sulfide = L-cysteine + acetate [RHEA:14829]
  Cofactors: pyridoxal 5'-phosphate
